Ahr (MGI:MGI:105043)
GO-CAM causal activity model. Organism: Mus musculus.

Annotated activities:
- Ahr has DNA binding [direct assay: PMID 1313028]
- Ahr has DNA-binding transcription factor activity [direct assay: PMID 8215422]
- Ahr has DNA-binding transcription factor activity, RNA polymerase II-specific [direct assay: PMID 18223155]
- Ahr has cis-regulatory region sequence-specific DNA binding [sequence orthology: PMID 23275542]
- Ahr has identical protein binding; input Ahr [physical interaction: PMID 24001774]
- Ahr acts causally upstream of or within xenobiotic metabolic process [author statement supported by traceable reference: PMID 405846]
- Ahr acts causally upstream of or within positive regulation of DNA-templated transcription [direct assay: PMID 1313028]
- Ahr acts causally upstream of or within reproductive structure development (results in development of seminal vesicle) [mutant phenotype: PMID 12151645]
- Ahr acts causally upstream of or within prostate gland development (results in development of prostate gland dorsolateral lobe) [mutant phenotype: PMID 12151645]
- Ahr acts causally upstream of or within negative regulation of transcription by RNA polymerase II [direct assay: PMID 18223155]
- Ahr acts causally upstream of or within positive regulation of RNA polymerase II transcription preinitiation complex assembly [direct assay: PMID 8215422]
- Ahr acts causally upstream of or within prostate gland development (results in development of anterior prostate gland) [mutant phenotype: PMID 12151645]
- Ahr acts causally upstream of or within gland development (results in development of seminal vesicle) [mutant phenotype: PMID 12151645]
- Ahr has protein binding; input Nedd8 [physical interaction: PMID 12215427]
- Ahr has protein binding; input Arnt [physical interaction: PMID 28602820]
- Ahr has sequence-specific DNA binding [direct assay: PMID 1605850]
Other statements:
- Ahr (located in cytoplasm) [direct assay: PMID 12215427]
- Ahr (located in nucleus) [sequence orthology: PMID 23275542]
- Ahr (part of transcription regulator complex) [author statement supported by traceable reference: PMID 11025203]